Equation: a 2-oxocarboxylate + 2 oxidized [2Fe-2S]-[ferredoxin] + CoA = an acyl-CoA + 2 reduced [2Fe-2S]-[ferredoxin] + CO2 + H(+)
Left side:
- a 2-oxocarboxylate [2-oxo monocarboxylic acid anion]: CHEBI:35179; formula C2O3R, charge -1; SMILES [1*]C(=O)C(=O)[O-]
- CoA [coenzyme A(4−)]: CHEBI:57287; formula C21H32N7O16P3S, charge -4; SMILES CC(C)(COP(=O)([O-])OP(=O)([O-])OC[C@H]1O[C@@H](n2cnc3c(N)ncnc32)[C@H](O)[C@@H]1OP(=O)([O-])[O-])[C@@H](O)C(=O)NCCC(=O)NCCS
- 2 x oxidized [2Fe-2S]-[ferredoxin]: GENERIC:10000; reactive part [2Fe-2S](2+) (CHEBI:33737)
Right side:
- an acyl-CoA [acyl-CoA(4−)]: CHEBI:58342; formula C22H31N7O17P3SR, charge -4; SMILES [1*]C(=O)SCCNC(=O)CCNC(=O)[C@H](O)C(C)(C)COP(=O)([O-])OP(=O)([O-])OC[C@H]1O[C@@H](n2cnc3c(N)ncnc32)[C@H](O)[C@@H]1OP(=O)([O-])[O-]
- CO2 [carbon dioxide]: CHEBI:16526; formula CO2, charge 0; SMILES O=C=O
- H(+) [hydron]: CHEBI:15378; formula H, charge 1; SMILES [H+]
- 2 x reduced [2Fe-2S]-[ferredoxin]: GENERIC:10001; reactive part [2Fe-2S](1+) (CHEBI:33738)
Reaction SMILES (left to right): [1*]C(=O)C(=O)[O-].S1[Fe+]S[Fe+]1.S1[Fe+]S[Fe+]1.CC(C)(COP(=O)([O-])OP(=O)([O-])OC[C@H]1O[C@@H](N2C=NC3=C2N=CN=C3N)[C@H](O)[C@@H]1OP(=O)([O-])[O-])[C@@H](O)C(=O)NCCC(=O)NCCS>>[1*]C(=O)SCCNC(=O)CCNC(=O)[C@H](O)C(C)(C)COP(=O)([O-])OP(=O)([O-])OC[C@H]1O[C@@H](N2C=NC3=C2N=CN=C3N)[C@H](O)[C@@H]1OP(=O)([O-])[O-].S1[Fe]S[Fe+]1.S1[Fe]S[Fe+]1.O=C=O.[H+]
Status: approved, chemically balanced.
General form of 4 reaction(s):
- 3-methyl-2-oxobutanoate + 2 oxidized [2Fe-2S]-[ferredoxin] + CoA = 2-methylpropanoyl-CoA + 2 reduced [2Fe-2S]-[ferredoxin] + CO2 + H(+) (RHEA:11712)
- indole-3-pyruvate + 2 oxidized [2Fe-2S]-[ferredoxin] + CoA = (indol-3-yl)acetyl-CoA + 2 reduced [2Fe-2S]-[ferredoxin] + CO2 + H(+) (RHEA:12645)
- 2 oxidized [2Fe-2S]-[ferredoxin] + pyruvate + CoA = 2 reduced [2Fe-2S]-[ferredoxin] + acetyl-CoA + CO2 + H(+) (RHEA:12765)
- 2-oxobutanoate + 2 oxidized [2Fe-2S]-[ferredoxin] + CoA = propanoyl-CoA + 2 reduced [2Fe-2S]-[ferredoxin] + CO2 + H(+) (RHEA:32135)

Enzymes curated in Swiss-Prot (12 proteins, 4 organisms):
- Aeropyrum pernix (strain ATCC 700893 / DSM 11879 / JCM 9820 / NBRC 100138 / K1): APE_2128 (Q9YA11; experimental; PMID:15848165); APE_2126.1 (Q9YA13; experimental; PMID:15848165); APE_1473.1 (Q9YBX7; experimental; PMID:15848165); APE_1472 (Q9YBX8; experimental; PMID:15848165)
- Saccharolobus solfataricus (Sulfolobus solfataricus): SSOP1_2913 (A0A0E3JT70; experimental; PMID:16466637); SSOP1_2914 (A0A0E3KBH3; experimental; PMID:16466637)
- Sulfolobus sp: (P72578; experimental; PMID:11683888, PMID:12009405, PMID:8902625); (P72579; experimental; PMID:11683888, PMID:12009405, PMID:8902625)
- Sulfurisphaera tokodaii (strain DSM 16993 / JCM 10545 / NBRC 100140 / 7) (Sulfolobus tokodaii): ST2435 (Q96XT2; experimental; PMID:27619895); ST2433 (Q96XT4; experimental; PMID:27619895); ST2300 (Q96Y66; experimental; PMID:27619895, PMID:19027887); ST2298 (Q96Y68; experimental; PMID:27619895, PMID:19027887)

Literature: PMID:6266826, PMID:8902625

Enzyme classification: EC 1.2.7.11, 2-oxoacid oxidoreductase (ferredoxin)
Cross-references: MetaCyc RXN-14474; KEGG R10516
Rhea entry RHEA:42316.
